MNXR119762: phycobiliprotein beta-cysteine-155 phycobilin lyase

Reaction: (2R,3E)-phycocyanobilin + an apo-[C-phycocyanin beta-subunit] = a [C-phycocyanin beta-subunit]-Cys155-phycocyanobilin
Mass and charge balanced.
Compounds:
- (2R,3E)-phycocyanobilin (MNXM1100591; metacycM:CPD-17222), C33H36N4O6, charge -2, SMILES C/C=C1C(=C/C2=C(C)C(CCC(=O)[O-])=C(/C=C3\N=C(/C=C4\NC(=O)C(CC)=C4C)C(C)=C3CCC(=O)[O-])N2)/NC(=O)[C@@H]/1C
- an apo-[C-phycocyanin beta-subunit] (MNXM148061; metacycM:Apo-beta-C-Phycocyanins), C3H5NOS*2, charge 0, SMILES [*]N[C@@H](CS)C([*])=O
- a [C-phycocyanin beta-subunit]-Cys155-phycocyanobilin (MNXM148728; metacycM:Beta-C-phycocyanin-PCB155), C36H41N5O7S*2, charge -2, SMILES [*]N[C@@H](CSC(C)C1/C(=C/C2=C(C)C(CCC(=O)[O-])=C(/C=C3\N=C(/C=C4\NC(=O)C(CC)=C4C)C(C)=C3CCC(=O)[O-])N2)NC(=O)[C@@H]1C)C([*])=O
EC numbers: 4.4.1.30 (phycobiliprotein beta-cysteine-155 phycobilin lyase)

The same reaction in each source database:
- MetaCyc RXN-15992: a [C-phycocyanin beta-subunit]-Cys155-phycocyanobilin <= an apo-[C-phycocyanin beta-subunit] + (2R,3E)-phycocyanobilin
